Sorcs3 (MGI:MGI:1913923)
Organism: Mus musculus
Type: Gene Ontology causal activity model

Annotated activities:
- Sorcs3 acts causally upstream of or within memory [PMID 24069373]
- Sorcs3 acts causally upstream of or within learning [PMID 24069373]
- Sorcs3 acts causally upstream of or within regulation of long-term synaptic depression [PMID 24069373]
- Sorcs3 has protein binding; input Pick1 [PMID 24069373]
- Sorcs3 has protein binding; input Dlg4 [PMID 24069373]
- Sorcs3 has protein binding; input Dlg2 [PMID 24069373]
Other statements:
- Sorcs3 (located in postsynaptic density) [PMID 24069373]